EC 2.3.1.46, homoserine O-succinyltransferase (SABIO-RK enzyme)
Other names: succinyl-CoA:L-homoserine O-succinyltransferase; homoserine O-transsuccinylase; homoserine succinyltransferase
Class: Transferases > Acyltransferases > Acyltransferases

Reactions measured:
- Succinyl-CoA + L-Homoserine <-> Coenzyme A + O-Succinyl-L-homoserine
- L-Homoserine + Glutaryl-CoA <-> Coenzyme A + O-Glutaryl-L-homoserine
- Succinyl-CoA + D-Homoserine <-> Coenzyme A + O-Succinyl-D-homoserine
- Succinyl-CoA + 3-Aminopropanol <-> Coenzyme A + 4-(3-Aminopropoxy)-4-oxobutanoic acid
- L-Serine + Succinyl-CoA <-> Coenzyme A + O-Succinyl-L-serine
- L-Threonine + Succinyl-CoA <-> Coenzyme A + O-Succinyl-L-threonine